Dipyridamole
Mus musculus, Comparative Toxicogenomics Database, MeSH D004176

Dipyridamole results in decreased expression of mRNA:
- Cxcl12, Icam1, Il2, Tnf, Vcam1 (PMID 20711499)

Dipyridamole results in increased expression of mRNA:
- Cldn5, Pde4b (PMID 20711499)

Dipyridamole results in increased phosphorylation of protein:
- Dusp1 (PMID 16765938)

Interactions in context:
- Dipyridamole inhibits the reaction [Lipopolysaccharides results in increased secretion of CCL2 protein] (PMID 16765938)
- DUSP1 mRNA affects the reaction [Dipyridamole inhibits the reaction [Lipopolysaccharides results in increased expression of PTGS2 protein]] (PMID 16765938)
- Dipyridamole inhibits the reaction [Lipopolysaccharides results in increased activity of IKBKB protein] (PMID 16765938)
- Dipyridamole inhibits the reaction [Lipopolysaccharides results in increased secretion of IL6 protein] (PMID 16765938)
- Dipyridamole inhibits the reaction [Lipopolysaccharides results in increased phosphorylation of and results in increased degradation of NFKBIA protein] (PMID 16765938)
- Dipyridamole inhibits the reaction [Lipopolysaccharides results in increased expression of NOS2 protein] (PMID 16765938)
- Dipyridamole inhibits the reaction [PDE7B protein results in increased hydrolysis of Cyclic AMP] (PMID 10618442, 10872825)
- Dipyridamole inhibits the reaction [PDE8A protein results in increased hydrolysis of Cyclic AMP] (PMID 9671792)
- Dipyridamole inhibits the reaction [Lipopolysaccharides results in increased expression of PTGS2 protein] (PMID 16765938)
- triptolide inhibits the reaction [Dipyridamole inhibits the reaction [Lipopolysaccharides results in increased expression of PTGS2 protein]] (PMID 16765938)
- Dipyridamole inhibits the reaction [SLC29A1 protein alternative form results in increased uptake of Adenosine] (PMID 11179696)
- Dipyridamole inhibits the reaction [SLC29A1 protein results in increased uptake of Adenosine] (PMID 11179696)
- Dipyridamole inhibits the reaction [SLC29A1 protein results in increased uptake of Uridine] (PMID 11085929)
- Dipyridamole promotes the reaction [[SLC29A1 co-treated with Oxygen deficiency] affects the abundance of Adenosine] (PMID 21872611)
- Dipyridamole inhibits the reaction [SLC29A2 protein results in increased uptake of Uridine] (PMID 11085929)
